Norepinephrine
Mesocricetus auratus, Comparative Toxicogenomics Database, MeSH D009638

Interactions in context:
- Norepinephrine binds to and results in increased activity of ADRA1B protein (PMID 9614205)

Effects on cell and tissue processes:
- Norepinephrine results in increased lipid catabolic process, in Adipocytes, White (PMID 10344530)
